MNXR174294: 1-alkyl-sn-glycero-3-phosphoethanolamine ethanolaminehydrolase

Reaction: 1-Alkyl-sn-glycero-3-phosphoethanolamine (MNXM1108124) + H2O (WATER) = ethanolamine (MNXM218) + 1-Alkyl-sn-glycerol-3-phosphates (MNXM343313)
Not balanced or not checked.
EC numbers: 3.1.4.39 (alkylglycerophosphoethanolamine phosphodiesterase)

The same reaction in each source database:
- ModelSEED rxn17874 (1-alkyl-sn-glycero-3-phosphoethanolamine ethanolaminehydrolase; 3.1.4.39-RXN.c; alkylglycerophosphoethanolamine phosphodiesterase; lysophospholipase D): H2O + 1-Alkyl-sn-glycero-3-phosphoethanolamine = H+ + Aminoethanol + 1-Alkyl-sn-glycerol-3-phosphates
